Organism: Saccharomyces cerevisiae S288C
Source: CYC2008 curated catalogue

Subunits:
- IMG1
- IMG2
- MNP1
- MRP20
- MRP49
- MRP7
- MRPL1
- MRPL10
- MRPL11
- MRPL13
- MRPL15
- MRPL16
- MRPL17
- MRPL19
- MRPL20
- MRPL22
- MRPL23
- MRPL24
- MRPL25
- MRPL27
- MRPL28
- MRPL3
- MRPL31
- MRPL32
- MRPL33
- MRPL35
- MRPL36
- MRPL37
- MRPL38
- MRPL39
- MRPL4
- MRPL40
- MRPL44
- MRPL49
- MRPL50
- MRPL51
- MRPL6
- MRPL7
- MRPL8
- MRPL9
- RML2
- YDR115W
- YML6
- YPL183W-A

Method: Affinity Capture-MS
References: PMID 12392552

Complex: mitochondrial ribosomal large subunit